Relations of Homo sapiens MIR9-2HG in Comparative Toxicogenomics Database, through Pathway Commons

MIR9-2HG is affected by acrylamide [PMID 32763439]; aflatoxin B1 [PMID 27153756]; arsenite(3-) [PMID 32406909]; benzo[a]pyrene [PMID 27901495]; benzo[e]pyrene [PMID 30157460]; cyclosporin A [PMID 27989131]; methapyrilene [PMID 30157460]; temozolomide [PMID 31758290]; valproic acid [PMID 23179753].